# membrane fusion protein, multidrug efflux system
KEGG ortholog K21136
Symbol: triA

Functional classification:
- KEGG Orthology (KO) > Brite Hierarchies > Protein families: signaling and cellular processes > Transporters
- Transporters > Other transporters > Accessory factors involved in transport

Genes in model organisms:
- Pseudomonas aeruginosa PAO1: PA0156

Cross-references:
- COG: COG0845
- TC: 8.A.1 2.A.6.2.27

References:
- Mima T et al. Identification and characterization of TriABC-OpmH, a triclosan efflux pump of Pseudomonas aeruginosa requiring two membrane fusion proteins. J Bacteriol 189:7600-9 (2007) PMID:17720796
